# D-glucosamine-6-phosphate aminohydrolase (ketol isomerizing)
KEGG reaction R00765
Also called: D-glucosamine-6-phosphate ketol-isomerase(deaminating)

[Equation]
D-Glucosamine 6-phosphate + H2O <=> D-Fructose 6-phosphate + Ammonia

[Compounds]
- H2O (C00001, H2O)
- Ammonia (C00014, NH3)
- D-Fructose 6-phosphate (C00085, C6H13O9P)
- D-Glucosamine 6-phosphate (C00352, C6H14NO8P)

[Substrate-product pairs]
- D-Fructose 6-phosphate / D-Glucosamine 6-phosphate (RC00163)

[Pathways]
- Amino sugar and nucleotide sugar metabolism (map00520)

[Enzymes]
- 5.3.1.11 Deleted entry (EC 3.5.99.6)

[Orthologs]
- glucosamine-6-phosphate deaminase (nagB, GNPDA, K02564): human GNPDA1, GNPDA2; E. coli nagB

[Cross-references]
- RHEA: 12175
